Pathway: Glycolipid biosynthesis
Organism: Cricetulus griseus (Chinese hamster) (Cricetulus barabensis griseus)

Class: Glycolipid biosynthesis

Member: Beta-1,4-galactosyltransferase 4, gene B4GALT4, UniProt Q80WN7, EC 2.4.1.-, 2.4.1.275, 2.4.1.90
  N-acetyl-D-glucosamine + UDP-alpha-D-galactose => beta-D-galactosyl-(1->4)-N-acetyl-D-glucosamine + UDP + H(+) [RHEA:17745]
  a beta-D-GlcNAc-(1->3)-beta-D-Gal-(1->4)-beta-D-Glc-(1<->1)-Cer(d18:1(4E)) + UDP-alpha-D-galactose => a neolactoside nLc4Cer(d18:1(4E)) + UDP + H(+) [RHEA:31499]
  3-O-{beta-D-galactosyl-(1->3)-[6-O-sulfo-N-acetyl-beta-D-glucosaminyl-(1->6)]-N-acetyl-alpha-D-galactosaminyl}-L-seryl-[protein] + UDP-alpha-D-galactose => 3-O-{beta-D-galactosyl-(1->3)-[beta-D-galactosyl-(1->4)-6-O-sulfo-N-acetyl-beta-D-glucosaminyl-(1->6)]-N-acetyl-alpha-D-galactosaminyl}-L-seryl-[protein] + UDP + H(+) [RHEA:67948]
  3-O-{beta-D-galactosyl-(1->3)-[6-O-sulfo-N-acetyl-beta-D-glucosaminyl-(1->6)]-N-acetyl-alpha-D-galactosaminyl}-L-threonyl-[protein] + UDP-alpha-D-galactose => 3-O-{beta-D-galactosyl-(1->3)-[beta-D-galactosyl-(1->4)-6-O-sulfo-N-acetyl-beta-D-glucosaminyl-(1->6)]-N-acetyl-alpha-D-galactosaminyl}-L-threonyl-[protein] + UDP + H(+) [RHEA:67872]
  an N(4)-{6-O-sulfo-beta-D-GlcNAc-(1->2)-alpha-D-Man-(1->3)-[beta-D-GlcNAc-(1->2)-alpha-D-Man-(1->6)]-beta-D-Man-(1->4)-beta-D-GlcNAc-(1->4)-beta-D-GlcNAc}-L--asparaginyl-[protein] + 2 UDP-alpha-D-galactose => an N(4)-{beta-D-Gal-(1->4)-6-O-sulfo-beta-D-GlcNAc-(1->2)-alpha-D-Man-(1->3)-[beta-D-Gal-(1->4)-beta-D-GlcNAc-(1->2)-alpha-D-Man-(1->6)]-beta-D-Man-(1->4)-beta-D-GlcNAc-(1->4)-beta-D-GlcNAc}-L-asparaginyl-[protein] + 2 UDP + 2 H(+) [RHEA:84279]
  Cofactors: Mn(2+)
  Location: Golgi apparatus membrane; Single-pass type II membrane protein. Secreted
  Evidence for the pathway: by similarity
Member: 4-galactosyl-N-acetylglucosaminide 3-alpha-L-fucosyltransferase 9, gene FUT9, UniProt Q9JIG1, EC 2.4.1.152
  a beta-D-galactosyl-(1->4)-N-acetyl-beta-D-glucosaminyl derivative + GDP-beta-L-fucose => a beta-D-galactosyl-(1->4)-[alpha-L-fucosyl-(1->3)]-N-acetyl-beta-D-glucosaminyl derivative + GDP + H(+) [RHEA:14257]
  an alpha-Neu5Ac-(2->3)-beta-D-Gal-(1->4)-beta-D-GlcNAc-(1->3)-beta-D-Gal-(1->4)-beta-D-GlcNAc derivative + GDP-beta-L-fucose => an alpha-Neu5Ac-(2->3)-beta-D-Gal-(1->4)-beta-D-GlcNAc-(1->3)-beta-D-Gal-(1->4)-[alpha-L-Fuc-(1->3)]-beta-D-GlcNAc derivative + GDP + H(+) [RHEA:68044]
  alpha-N-glycoloylneuraminosyl-(2->3)-beta-D-galactosyl-(1->4)-N-acetyl-beta-D-glucosaminyl-(1->3)-beta-D-galactosyl-(1->4)-N-acetyl-beta-D-glucosaminyl-(1->3)-beta-D-galactosyl-(1->4)-beta-D-glucosyl-(1<->1')-ceramide + GDP-beta-L-fucose => alpha-N-glycoloylneuraminosyl-(2->3)-beta-D-galactosyl-(1->4)-N-acetyl-beta-D-glucosaminyl-(1->3)-beta-D-galactosyl-(1->4)-[alpha-L-fucosyl-(1->3)]-N-acetyl-beta-D-glucosaminyl-(1->3)-beta-D-galactosyl-(1->4)-beta-D-glucosyl-(1<->1')-ceramide + GDP + H(+) [RHEA:48388]
  alpha-D-galactosyl-(1->3)-beta-D-galactosyl-(1->4)-N-acetyl-beta-D-glucosaminyl-(1->3)-beta-D-galactosyl-(1->4)-beta-D-glucosyl-(1<->1')-ceramide + GDP-beta-L-fucose => a neolactoside IV(3)-alpha-Gal,III(3)-alpha-Fuc-nLc4Cer + GDP + H(+) [RHEA:48380]
  a neolactoside nLc4Cer + GDP-beta-L-fucose => a neolactoside III(3)-alpha-Fuc-nLc4Cer + GDP + H(+) [RHEA:48376]
  an N-acetyl-alpha-neuraminyl-(2->3)-beta-D-galactosyl-(1->4)-N-acetyl-beta-D-glucosaminyl derivative + GDP-beta-L-fucose => an alpha-Neu5Ac-(2->3)-beta-D-Gal-(1->4)-[alpha-L-Fuc-(1->3)]-beta-D-GlcNAc derivative + GDP + H(+) [RHEA:56076]
  beta-D-Gal-(1->4)-beta-D-GlcNAc-(1->3)-beta-D-Gal-(1->4)-D-Glc + GDP-beta-L-fucose => beta-D-Gal-(1->4)-[alpha-L-Fuc-(1->3)]-beta-D-GlcNAc-(1->3)-beta-D-Gal-(1->4)-D-Glc + GDP + H(+) [RHEA:77187]
  an alpha-L-Fuc-(1->2)-beta-D-Gal-(1->4)-beta-D-GlcNAc derivative + GDP-beta-L-fucose => an alpha-L-Fuc-(1->2)-beta-D-Gal-(1->4)-[alpha-L-Fuc-(1->3)]-beta-D-GlcNAc derivative + GDP + H(+) [RHEA:77191]
  Regulation: Activated by Mn2+.
  Location: Golgi apparatus, trans-Golgi network membrane; Single-pass type II membrane protein. Golgi apparatus membrane
  Function: Catalyzes alpha(1->3) linkage of fucosyl moiety transferred from GDP-beta-L-fucose to N-acetyl glucosamine (GlcNAc) within type 2 lactosamine (LacNAc, beta-D-Gal-(1->4)-beta-D-GlcNAc-) glycan attached to glycolipids and N- or O-linked glycoproteins. Fucosylates distal type 2 LacNAc and its fucosylated (H-type 2 LacNAc) and sialylated (sialyl-type 2 LacNAc) derivatives to form Lewis x (Lex) (CD15) and Lewis y (Ley) antigenic epitopes involved in cell adhesion and differentiation (By similarity). Generates Lex epitopes in the brain, presumably playing a role in the maintenance of neuronal stemness and neurite outgrowth in progenitor neural cells (By similarity). Fucosylates the internal type 2 LacNAc unit of the polylactosamine chain to form VIM-2 antigen that serves as recognition epitope for SELE (By similarity). Can also modify milk oligosaccharides in particular type 2 tetrasaccharide LNnT (By similarity).
  Evidence for the pathway: by similarity
